Kinetic measurements of one enzymatic reaction
Arabidopsis thaliana: With NAD(+) or NADP(+) as acceptor (EC 1.1.1), AKR4C9 (Q0PGJ6). Source: Characterization of two novel aldo-keto reductases from Arabidopsis: expression patterns, broad substrate specificity, and an open active-site structure suggest a role in toxicant metabolism following stress (PMID 19616008).
  - forward direction; rate law Michaelis-Menten; recombinant; pH 7, 25 °C; concentration(NADPH) 0.00015 M, kcat/Km(Isopropylbenzaldehyde) 2.317e+04 M^-1 s^-1, kcat 1.9 ± 0.1 s^-1, Km(Isopropylbenzaldehyde) 8.2e-05 ± 1e-05 M

Reaction: H+ + NADPH + Isopropylbenzaldehyde <-> NADP+ + 2-Isopropylbenzyl alcohol (SABIO-RK)